ABCB9 (Homo sapiens): relations recorded in Comparative Toxicogenomics Database
This database curates links between chemicals and genes. Its gene-to-gene pairs are inferred by rule, often only because both genes are linked to the same chemical, so the cited papers may not show a direct effect.

ABCB9 has its expression controlled by INS [PMID 28628672].
ABCB9 is affected by 2,2',4,4'-Tetrabromodiphenyl ether [PMID 19095052]; 3-isobutyl-1-methyl-7H-xanthine [PMID 28628672]; Arsenic [PMID 25304211]; CGP 52608 [PMID 28238834]; Resveratrol [PMID 25436977]; S-(1,2-dichlorovinyl)-L-cysteine [PMID 35811015]; Zinc deficiency [PMID 22171008]; aflatoxin B1 [PMID 22100608, 27153756]; aristolochic acid A [PMID 33212167]; benzo[a]pyrene [PMID 27901495, 30157460, 32234424]; bisphenol F [PMID 28628672]; cadmium dichloride [PMID 25596134]; chloroacetaldehyde [PMID 25596134]; cidofovir anhydrous [PMID 25596134]; cisplatin [PMID 25596134, 27392435]; clodronic acid [PMID 25596134]; dexamethasone [PMID 28628672]; diazinon [PMID 22964155]; dioxygen [PMID 25596134]; doxorubicin [PMID 29803840]; ifosfamide [PMID 25596134]; indometacin [PMID 28628672]; lipopolysaccharide [PMID 35811015]; progesterone [PMID 21540246]; raloxifene hydrochloride [PMID 14699072].
ABCB9 is affected by silicon dioxide [PMID 34973136]; toluene [PMID 26717081]; urethane [PMID 28818685]; valproic acid [PMID 29154799]; zidovudine [PMID 24292225].
ABCB9 is in a complex with RORA.